4-trifluoromethylsalicylic acid
Homo sapiens, Comparative Toxicogenomics Database, MeSH C033502

Interactions in context:
- 4-trifluoromethylsalicylic acid inhibits the reaction [lipopolysaccharide, E. coli O26-B6 results in increased expression of PTGS2 protein] (PMID 10101034)

Effects on cell and tissue processes:
- 4-trifluoromethylsalicylic acid inhibits the reaction [lipopolysaccharide, E. coli O26-B6 results in increased positive regulation of NF-kappaB transcription factor activity], in Blood, Leukocytes, Mononuclear (PMID 10101034)
- 4-trifluoromethylsalicylic acid inhibits the reaction [lipopolysaccharide, E. coli O26-B6 results in increased prostaglandin production involved in inflammatory response], in Blood, Leukocytes, Mononuclear (PMID 10101034)
- 4-trifluoromethylsalicylic acid inhibits the reaction [[lipopolysaccharide, E. coli O26-B6 results in increased prostaglandin production involved in inflammatory response] which results in increased secretion of Dinoprostone], in Blood, Leukocytes, Mononuclear (PMID 10101034)
